carbobenzoxy-leucyl-leucyl-leucine
Rattus norvegicus, Comparative Toxicogenomics Database, MeSH C098734

Carbobenzoxy-leucyl-leucyl-leucine results in decreased expression of mRNA:
- Hif1a (PMID 12595275)

Carbobenzoxy-leucyl-leucyl-leucine results in increased expression of protein:
- Hif1a (PMID 12595275)

Interactions in context:
- Vitamin K 3 inhibits the reaction [carbobenzoxy-leucyl-leucyl-leucine results in increased expression of HIF1A protein] (PMID 12595275)
- [Xanthine co-treated with XDH protein] inhibits the reaction [carbobenzoxy-leucyl-leucyl-leucine results in increased expression of HIF1A protein] (PMID 12595275)
